Participants:
- N-terminal N-methyl-glycyl-L-lysyl-L-glutamyl-[protein]: GENERIC:15141; reactive part N-terminal N-methyl-glycyl-L-lysyl-L-glutamate residue (CHEBI:142598)
- S-adenosyl-L-methionine [S-adenosyl-L-methionine zwitterion]: CHEBI:59789; formula C15H23N6O5S, charge 1; SMILES C[S+](CC[C@H]([NH3+])C(=O)[O-])C[C@H]1O[C@@H](n2cnc3c(N)ncnc32)[C@H](O)[C@@H]1O
- N-terminal N,N-dimethyl-glycyl-L-lysyl-L-glutamyl-[protein]: GENERIC:15142; reactive part N-terminal N,N-dimethyl-glycyl-L-lysyl-L-glutamate residue (CHEBI:142599)
- S-adenosyl-L-homocysteine [S-adenosyl-L-homocysteine zwitterion]: CHEBI:57856; formula C14H20N6O5S, charge 0; SMILES Nc1ncnc2c1ncn2[C@@H]1O[C@H](CSCC[C@H]([NH3+])C(=O)[O-])[C@@H](O)[C@H]1O
- H(+) [hydron]: CHEBI:15378; formula H, charge 1; SMILES [H+]
Reaction SMILES (left to right): *C(=O)[C@H](CCC(=O)[O-])NC(=O)[C@H](CCCC[NH3+])NC(=O)C[NH2+]C.C[S+](CC[C@H]([NH3+])C(=O)[O-])C[C@H]1O[C@@H](N2C=NC3=C2N=CN=C3N)[C@H](O)[C@@H]1O>>*C(=O)[C@H](CCC(=O)[O-])NC(=O)[C@H](CCCC[NH3+])NC(=O)C[NH+](C)C.NC1=NC=NC2=C1N=CN2[C@@H]1O[C@H](CSCC[C@H]([NH3+])C(=O)[O-])[C@@H](O)[C@H]1O.[H+]
Status: approved, chemically balanced.

Literature: PMID:30143613

These participants make up RHEA:58448: N-terminal N-methyl-glycyl-L-lysyl-L-glutamyl-[protein] + S-adenosyl-L-methionine = N-terminal N,N-dimethyl-glycyl-L-lysyl-L-glutamyl-[protein] + S-adenosyl-L-homocysteine + H(+)
Comment: RHEA:58448 part of RHEA:58440
